Relations of Homo sapiens MIR4654 in Comparative Toxicogenomics Database, through Pathway Commons

MIR4654 is affected by alternariol [PMID 28007639].